Development of a Chiral Supercritical Fluid Chromatography–Tandem Mass Spectrometry and Reversed-Phase Liquid Chromatography–Tandem Mass Spectrometry Platform for the Quantitative Metabolic Profiling of Octadecanoid Oxylipins
Development of a Chiral Supercritical Fluid Chromatography–Tandem Mass Spectrometry and Reversed-Phase Liquid Chromatography–Tandem Mass Spectrometry Platform for the Quantitative Metabolic Profiling of Octadecanoid Oxylipins. Alessandro Quaranta, et al. Anal Chem. 2022 Oct 25;94(42):14618-14626. PMC9607849, F1

Synthetic pathway for octadecanoid compounds included in the developed analytical platform. LA = linoleic acid, ALA = α-linolenic acid, GLA = γ-linolenic acid, and OA = oleic acid. The fatty acid substrate is indicated by color. See Table S1 for a list of octadecanoid nomenclature. Superscript a indicates that the 5,6-EpODEs (colored green) are derived from pinolenic acid (cis,cis,cis-5,9,12) and columbinic acid (trans,cis,cis-5,9,12), which are isomers of GLA. The asterisk indicates that both enantiomers are included in the SFC method based upon the availability of enantiopure standards. In IUPAC nomenclature, the term "oxo" is used to indicate an "=O" group bonded to the corresponding numbered carbon; however , in this work the colloquial "keto" is used (e.g., 9-keto or 9-KOTrE vs. 9-OxoOTrE).

Possible Homo sapiens genes, matched automatically to the figure's text: LOX, ALOXE3, GLA
